Possible Homo sapiens genes, matched automatically to the figure's text: IL1R1, IL33, SIGIRR, MYD88, IRAK1, TRAF6, TAB2, TAB3

Caption: The IL-33/ST2 signaling pathway. When stromal cells experience damage or mechanical injury, they undergo necrosis and release IL-33. This cytokine activates the heterodimeric ST2/IL-1RAcP receptor complex on various immune cells. IL-33 can also bind to a decoy receptor composed of a soluble form of ST2 (sST2) or SIGIRR, which leads to inactivation. Upon activation of the ST2L, TIR initiates the pathway by first recruiting MyD88, which induces recruitment of IRAK1 and IRAK4, similar to the binding process seen with other interleukin-1 family members, such as Il-1α and IL-1β. This recruitment activates the transcription factor nuclear factor-κB (NF-κB) and the mitogen-activated protein kinase (MAPK) pathways. The activation is mediated by the MAPKs, including extracellular signal-regulated kinase (ERK), p38, and JUN N-terminal kinase (JNK), ultimately producing Th2 cytokines and chemokines. The activity of MAPK pathways and canonical NF-κB is regulated at multiple levels. ST2L, suppression of tumorigenicity 2 ligand; IL-1RAcP, IL-1 receptor accessory protein; MyD88, myeloid differentiation primary response protein 88; IRAK1, interleukin receptor-associated kinase 1; IRAK4, interleukin receptor-associated kinase 4;TRAF6, tumor necrosis factor receptor-associated factor 6; MAPK, mitogen-activated protein kinase; ERK1/2, extracellular signal-regulated kinases 1/2; JNK, c-Jun N-terminal kinase; p38, the subgroup of MAP kinases; AP-1, transcription factor; NF-κB, nuclear factor κB; TAK1, transforming growth factor (TGF)-β-activated protein kinase 1; NEMO, NF-κB essential modulator; IKKβ, inhibitor of κB (IκB) kinase β. This figure was created with BioRender
Paper: Interleukin-33 and Obesity-Related Inflammation and Cancer. Cameron Kowitt, et al. Encyclopedia (Basel, 2021). 2024 Dec;4(4). PMC11999627, F2
Pathway figure: IL-33/ST2 signaling pathway
